Category: Carotid Circulation Transient Ischemic Attack
Organism: Homo sapiens
Source: DisGeNet, disease

Members (10):
ADORA1, BAD, C3, CASP9, CYCS, HTRA2, ILK, NDRG2, SOD1, SOD2